Murein Biosynthesis in an organism that the file does not name
Subsystem of OptFlux repository model Nmb_iTM560, a genome-scale metabolic model of an organism that the file does not name. It holds 8 reactions and 7 genes.
The model file names no subsystems; reactions are grouped by the subsystem or pathway that their identifiers have in BiGG, VMH, KEGG or MetaCyc, so a group may be only a fragment of its pathway.

- 2 Undecaprenyl-diphospho-N-acetylmuramoyl-(N-acetylglucosamine)-L-ala-D-glu-meso-2,6-diaminopimeloyl-D-ala-D-ala [cytosol] -> 2 H+ [cytosol] + Two linked disacharide pentapeptide murein units (uncrosslinked, middle of chain) [periplasm] + 2 Undecaprenyl diphosphate [cytosol]. Murein polymerizing transglycosylase, encoded by NMB1807 and (Blank or NMB0357).
- Two linked disacharide pentapeptide murein units (uncrosslinked, middle of chain) -> D-Alanine + Two disacharide linked murein units, pentapeptide crosslinked tetrapeptide (A2pm->D-ala) (middle of chain) in the periplasm. Murein crosslinking transpeptidase 1A:(A2pm->D-ala) (periplasm), encoded by NMB0413 or NMB0357 or NMB1807.
- H2O + Two disacharide linked murein units, pentapeptide crosslinked tetrapeptide (A2pm->D-ala) (middle of chain) -> D-Alanine + Two disacharide linked murein units, tetrapeptide corsslinked tetrapeptide (A2pm->D-ala) (middle of chain) in the periplasm. Murein D,D-carboxypeptidase (murein5px4p) (periplasm) (EC 3.4.16.4), encoded by NMB0749 or NMB1797 or NMB0877.
- H2O + Two linked disacharide pentapeptide murein units (uncrosslinked, middle of chain) -> D-Alanine + Two linked disacharide pentapeptide and tetrapeptide murein units (uncrosslinked, middle of chain) in the periplasm. Murein D,D-carboxypeptidase (murein5p5p) (periplasm) (EC 3.4.16.4), encoded by NMB0749 or NMB1797 or NMB0877.
- Two linked disacharide pentapeptide and tetrapeptide murein units (uncrosslinked, middle of chain) + H2O -> D-Alanine + Two linked disacharide tetrapeptide murein units (uncrosslinked, middle of chain) in the periplasm. Murein D,D-carboxypeptidase (murein5p4p) (periplasm) (EC 3.4.16.4), encoded by NMB0749 or NMB1797 or NMB0877.
- Two linked disacharide pentapeptide murein units (uncrosslinked, middle of chain) [periplasm] + Undecaprenyl-diphospho-N-acetylmuramoyl-(N-acetylglucosamine)-L-ala-D-glu-meso-2,6-diaminopimeloyl-D-ala-D-ala [cytosol] -> H+ [cytosol] + Three linked disacharide pentapeptide murein units (uncrosslinked, middle of chain) [periplasm] + Undecaprenyl diphosphate [cytosol]. Murein polymerizing transglycosylase 2 (three linked units), encoded by NMB1807 and (Blank or NMB0357).
- Three linked disacharide pentapeptide murein units (uncrosslinked, middle of chain) -> 2 D-Alanine + Three disacharide linked murein units (pentapeptide crosslinked tetrapeptide (A2pm->D-ala) tetrapeptide corsslinked tetrapeptide (A2pm->D-ala)) (middle of chain) in the periplasm. Murein crosslinking transpeptidase 1A:(A2pm->D-ala) (periplasm), encoded by NMB0413 or NMB0357 or NMB1807.
- H2O + Three disacharide linked murein units (pentapeptide crosslinked tetrapeptide (A2pm->D-ala) tetrapeptide corsslinked tetrapeptide (A2pm->D-ala)) (middle of chain) -> D-Alanine + Three disacharide linked murein units (tetrapeptide crosslinked tetrapeptide (A2pm->D-ala) & tetrapeptide corsslinked tetrapeptide (A2pm->D-ala)) (middle of chain) in the periplasm. Murein D,D-carboxypeptidase (murein5px4px4p) (periplasm) (EC 3.4.16.4), encoded by NMB0749 or NMB1797 or NMB0877.